Organism: Leifsonia xyli subsp. xyli (strain CTCB07)

Sub-pathway: 1,4-dihydroxy-2-naphthoate from chorismate
Step 2 of 7: 2-succinyl-5-enolpyruvyl-6-hydroxy-3-cyclohexene-1-carboxylate synthase, gene menD (Lxx01490), UniProt Q6AHC2, EC 2.2.1.9
  isochorismate + 2-oxoglutarate + H(+) = 5-enolpyruvoyl-6-hydroxy-2-succinyl-cyclohex-3-ene-1-carboxylate + CO2 [RHEA:25593]
  Cofactors: Mg(2+), Mn(2+), thiamine diphosphate
  Function: Catalyzes the thiamine diphosphate-dependent decarboxylation of 2-oxoglutarate and the subsequent addition of the resulting succinic semialdehyde-thiamine pyrophosphate anion to isochorismate to yield 2-succinyl-5-enolpyruvyl-6-hydroxy-3-cyclohexene-1-carboxylate (SEPHCHC).
  Evidence for the pathway: by sequence model

Pathway: 1,4-dihydroxy-2-naphthoate biosynthesis (quinol/quinone metabolism) in Leifsonia xyli subsp. xyli (strain CTCB07).
